Reaction: O-succinyl-L-homoserinate(1-) (CHEBI:57661) + L-cysteine zwitterion (CHEBI:35235) => succinate(2-) (CHEBI:30031) + L-cystathionine dizwitterion (CHEBI:58161) + hydron (CHEBI:15378)

Catalytic residues:
- Tyr101 (Tyr101 in PDB 1cs1 chain A, CATH 3.40.640.10): electrostatic stabiliser, proton acceptor, proton donor
- Arg48 (Arg48 in PDB 1cs1 chain C, CATH 3.40.640.10): electrostatic stabiliser
- Lys198 (Lys198 in PDB 1cs1 chain A, CATH 3.40.640.10), ptm, Llp: covalently attached, electron pair acceptor, electron pair donor, electrostatic stabiliser, nucleofuge, nucleophile, proton acceptor, proton donor
- Asp173 (Asp173 in PDB 1cs1 chain A, CATH 3.40.640.10): electrostatic stabiliser

Mechanism proposal 1 (rating 3 of 3): The reaction proceeds via a series of steps, as is thought to follow a ping-pong mechanism, commonly encountered in PLP-dependent enzymes. Transaldimination: (i) OSHS binds through Arg 48*, Tyr 101 and Arg 361. (ii) The alpha-amino group of the substrate must be deprotonated for nucleophilic attack on C4' of the internal aldimine. Tyr 101 exists as phenolate due to two neighbouring positive charges (Arg 48* and NH of the internal aldimine). Therefore, Tyr 101 abstracts a proton from the incoming substrate and initiates transaldimination. Generation of the ketimine intermediate: (i) Lys 198 is responsible for proton transfer from the alpha-C to C4' of the PLP cofactor. The protonated amino group of Lys 198 is guided into a favourable position near C4' by Tyr 46*. After alpha-C deprotonation, a quinonoid intermediate is formed, which is stabilised by stacking interactions with Tyr 101. (ii) The Lys 198 e-amino group is positively charged and is therefore attracted to the negatively charged phosphate group of the PLP cofactor, orientating it into a favourable position for bond cleavage. (iii) Due to the new positioning of Lys 198, this residue is able to abstract a proton from the beta-C to initiate gamma-cleavage. Release of succinate Tyr 101 facilitates the release of succinate by and acid/base mechanism. The resulting beta-gamma unsaturated ketimine exhibits pronounced electron deficiency, caused by the protonated Schiff base, leading to activation of gamma-C towards Michael nucleophilic addition by L-cysteinate. Transaldimination: the reverse steps of 1-3 occur (beta-C protonation, C4' deprotonation, alpha-C protonation.)
Step 1. Tyr101 initiates transaldimination by abstracting a proton from the substrate.
Step 2. The substrate amine nucleophilically attacks the C4' on the internal aldimine.
Step 3. The secondary aminethaat results from the initial attack initiates an elimination of Lys198.
Step 4. Lys198 deprotonates the allylic Cα atom of intermediate which results in the rearrangement of double bonds and PLP acting as an electron sink.
Step 5. PLP feeds the electron back so that the C4' can accept a proton from Lys198.
Step 6. Lys198 then deprotonates the beta carbon.
Step 7. Tyr101 facilitates the release of succinate by protonating the oxygen which results in the cleavage of succinate from the substrate and the rearrangement of double bonds.
Step 8. The gamma carbon now has pronounced electron deficiency and so cysteine can attack it by Michael nucleophilic addition.
Step 9. Beta carbon is protonated by Lys198
Step 10. Lys198 deprotonates the C4' carbon which results in the arrangement of double bonds as PLP acts as an electron sink.
Step 11. PLP feeds the electrons back which results in the protonation of the alpha carbon.
Step 12. The amine of Lys198 attacks the PLP in a nucleophilic addition reaction, the secondary amine of the attached substrate reprotonates from the bound Lys198.
Step 13. The secondary amine that results from the initial attack initiates an elimination of the covalently bound product, resulting in cystathionine and the regenerated PLP cofactor.
Chemical components: bimolecular nucleophilic addition, enzyme-substrate complex formation, michael addition, intermediate terminated, overall product formed, native state of cofactor regenerated, native state of enzyme regenerated, enzyme-substrate complex cleavage, bimolecular electrophilic addition, unimolecular elimination by the conjugate base, intermediate collapse, cofactor used, overall reactant used, intermediate formation, proton transfer
References: (PMID:14503880); (PMID:8831789); (PMID:9843488); (PMID:28687762)

The enzyme is cystathionine gamma-synthase (EC 2.5.1.48), M-CSA entry 759. Reference protein: metB (P00935) of Escherichia coli (strain K12).
Cystathionine gamma-synthase (CGS) is a pyrodxial phosphate-dependent enzyme that catalyses a gamma-replacement reaction, in which the succinyl group of an O-succinyl-L-homoserine (L-OSHS) is displaced by the thiol of L-cysteine to form L-cystathionine, in the first step of the bacterial transsulphuration pathway. CGS is of interest as a potential target for antibiotics and herbicides.
